Equation: 3-oxopropanoate + NADP(+) + H2O = malonate + NADPH + 2 H(+)
Left side:
- 3-oxopropanoate: CHEBI:33190; formula C3H3O3, charge -1; SMILES O=CCC(=O)[O-]
- NADP(+) [NADP(3−)]: CHEBI:58349; formula C21H25N7O17P3, charge -3; SMILES NC(=O)c1ccc[n+]([C@@H]2O[C@H](COP(=O)([O-])OP(=O)([O-])OC[C@H]3O[C@@H](n4cnc5c(N)ncnc54)[C@H](OP(=O)([O-])[O-])[C@@H]3O)[C@@H](O)[C@H]2O)c1
- H2O [water]: CHEBI:15377; formula H2O, charge 0; SMILES O
Right side:
- malonate [malonate(2−)]: CHEBI:15792; formula C3H2O4, charge -2; SMILES O=C([O-])CC(=O)[O-]
- NADPH [NADPH(4−)]: CHEBI:57783; formula C21H26N7O17P3, charge -4; SMILES NC(=O)C1=CN([C@@H]2O[C@H](COP(=O)([O-])OP(=O)([O-])OC[C@H]3O[C@@H](n4cnc5c(N)ncnc54)[C@H](OP(=O)([O-])[O-])[C@@H]3O)[C@@H](O)[C@H]2O)C=CC1
- 2 x H(+) [hydron]: CHEBI:15378; formula H, charge 1; SMILES [H+]
Reaction SMILES (left to right): [H]C(=O)CC(=O)[O-].NC(=O)C1=CC=C[N+]([C@@H]2O[C@H](COP(=O)([O-])OP(=O)([O-])OC[C@H]3O[C@@H](N4C=NC5=C4N=CN=C5N)[C@H](OP(=O)([O-])[O-])[C@@H]3O)[C@@H](O)[C@H]2O)=C1.[H]O[H]>>O=C([O-])CC(=O)[O-].NC(=O)C1=CN([C@@H]2O[C@H](COP(=O)([O-])OP(=O)([O-])OC[C@H]3O[C@@H](N4C=NC5=C4N=CN=C5N)[C@H](OP(=O)([O-])[O-])[C@@H]3O)[C@@H](O)[C@H]2O)C=CC1.[H+].[H+]
Status: approved, chemically balanced.
Specific form of: an aldehyde + NADP(+) + H2O = a carboxylate + NADPH + 2 H(+) (RHEA:11888)

Literature: PMID:13727610

Enzyme classification: EC 1.2.1.15, malonate-semialdehyde dehydrogenase
Gene Ontology function: GO:0033722 malonate-semialdehyde dehydrogenase [NAD(P)+] activity
Cross-references: MetaCyc MALONATE-SEMIALDEHYDE-DEHYDROGENASE-RXN; KEGG R01607
Rhea entry RHEA:20041.
